EC 4.2.1.30: glycerol dehydratase (BRENDA) (part 2 of 3)
Reaction: glycerol = 3-hydroxypropanal + H2O

Tobimatsu, T.; Kajiura, H.; Toraya, T. Specificities of reactivating factors for adenosylcobalamin-dependent diol dehydratase and glycerol dehydratase (2000), Arch. Microbiol., 174, 81-88.
Organisms: Klebsiella oxytoca, Klebsiella pneumoniae
Substrates and products: glycerol -> 3-hydroxypropanal + H2O [Klebsiella pneumoniae, Klebsiella oxytoca]
Activators (+): GdrA (complex of GdrA-GdrB reactivates the enzyme) [Klebsiella oxytoca]; GdrB (complex of GdrA-GdrB reactivates the enzyme) [Klebsiella oxytoca]; reactivating factor for diol dehydratase (efficiently reactivates the glycerol-inactivated glycerol dehydratase in the presence of ATP, Mg2+ and adenosylcobalamin) [Klebsiella oxytoca]; reactivating factor for diol dehydratase (reactivates the glycerol-inactivated glycerol dehydratase in the presence of ATP, Mg2+ and adenosylcobalamin with only little efficiency) [Klebsiella pneumoniae]
Inhibitors (-): glycerol [Klebsiella oxytoca, Klebsiella pneumoniae]

O'Brien, J.R.; Raynaud, C.; Croux, C.; Girbal, L.; Soucaille, P.; Lanzilotta, W.N. Insight into the mechanism of the B12-independent glycerol dehydratase from Clostridium butyricum: preliminary biochemical and structural characterization (2004), Biochemistry, 43, 4635-4645.
Organisms: Clostridium butyricum
Reaction and mechanism: glycerol = 3-hydroxypropanal + H2O (mechanism)
Substrates and products: glycerol -> 3-hydroxypropanal + H2O
Activators (+): glycerol dehydratase-activating enzyme (activated the enzyme)
Variants: R782K (forms a tight protein-protein complex with glycerol dehydratase-activating enzyme)
Subunits: dimer (crystallization data)
Crystal structure: native, glycerol-bound and 1,2-propanediol-bound forms, capillary batch or hanging drop vapor diffusion method
Purification: homogeneity, enzyme is inactive after purification, but can be reactivated with glycerol dehydratase-activating enzyme under anaerobic conditions

Toraya, T. Radical catalysis of B12 enzymes: structure, mechanism, inactivation, and reactivation of diol and glycerol dehydratases (2000), Cell. Mol. Life Sci., 57, 106-127.
Organisms: Klebsiella oxytoca, Klebsiella pneumoniae
Substrates and products: glycerol -> 3-hydroxypropanal + H2O [Klebsiella pneumoniae, Klebsiella oxytoca]
Cofactors: coenzyme B12 [Klebsiella pneumoniae, Klebsiella oxytoca]
Activators (+): GdrA (GdrA-GdrB complex reactivates the enzyme in the presence of ATP, Mg2+ and adenosylcobalamin, the reactivating factor mediates ATP-dependent exchange of the enzyme-bound, adenine-lacking cobalamin, for free adenosylcobalamin, an adenine-containing cobalamin, through intermediary formation of apoenzyme in the presence of ATP and Mg2+) [Klebsiella pneumoniae, Klebsiella oxytoca]; GdrB (GdrA-GdrB complex reactivates the enzyme in the presence of ATP, Mg2+ and adenosylcobalamin, the reactivating factor mediates ATP-dependent exchange of the enzyme-bound, adenine-lacking cobalamin, for free adenosylcobalamin, an adenine-containing cobalamin, through intermediary formation of apoenzyme in the presence of ATP and Mg2+) [Klebsiella pneumoniae, Klebsiella oxytoca]
Inhibitors (-): glycerol (irreversible cleavage of the Co-C bond, forming 5'-deoxyadenosine and an unknown cobalamin species. The unknown cobalamin species is converted very slowly to OH-cobalamin. The cobalamin species that is formed remains tightly bound to the enzyme, inactivating the enzyme irreversibly) [Klebsiella oxytoca, Klebsiella pneumoniae]

Seifert, C.; Bowien, S.; Gottschalk, G.; Daniel, R. Identification and expression of the genes and purification and characterization of the gene products involved in reactivation of coenzyme B12-dependent glycerol dehydratase of Citrobacter freundii (2001), Eur. J. Biochem., 268, 2369-2378.
Organisms: Citrobacter freundii
Natural substrates and products: glycerol -> 3-hydroxypropanal + H2O
Activators (+): DhaF (formerly OrfZ, DhaF-DhaG alpha2beta2 complex rapidly reactivates glycerol-or O2-inactivated hologlycerol dehydratase and activates the enzyme cyanocobalamin complex in the presence of coenzyme B12, ATP and Mg2+); DhaG (formerly OrfX, DhaF-DhaG alpha2beta2 complex rapidly reactivates glycerol-or O2-inactivated hologlycerol dehydratase and activates the enzyme cyanocobalamin complex in the presence of coenzyme B12, ATP and Mg2+)
Inhibitors (-): glycerol (suicide inactivation, 65% activity after 3 min, 3% activity after 30 min)
Temperature optimum: 37 °C (assay at)

Yamanishi, M.; Yunoki, M.; Tobimatsu, T.; Sato, H.; Matsui, J.; Dokiya, A.; Iuchi, Y.; Oe, K.; Suto, K.; Shibata, N.; Morimoto, Y.; Yasuoka, N.; Toraya, T. The crystal structure of coenzyme B12-dependent glycerol dehydratase in complex with cobalamin and propane-1,2-diol (2002), Eur. J. Biochem., 269, 4484-4494.
Organisms: Klebsiella pneumoniae
Substrates and products: glycerol -> 3-hydroxypropanal + H2O; propane-1,2-diol -> ? ((R)-enantiomer is used 2.5 times faster than the (S)-isomer)
Metals and ions: K+ (essential, bound inside the(beta/alpha)8 barrel above the corrin ring of cobalamin)
Activators (+): adenosylcobalamin (bound at the interface between the alpha and beta subunits)
KM: 0.32 mM for Propane-1,2-diol (37°C, recombinant enzyme, purification method 1 and 2); 0.36 mM for Propane-1,2-diol (37°C); 1.1 mM for glycerol (37°C, recombinant enzyme, purification method 2); 1.2 mM for glycerol (37°C, recombinant enzyme, purification method 1); 1.5 mM for glycerol (37°C); 8 mM for adenosylcobalamin (37°C, recombinant enzyme, purification method 1 and 2); 20 mM for adenosylcobalamin (37°C)
kcat: 392 s-1 for Propane-1,2-diol (37°C, recombinant enzyme, purification method 2); 860 s-1 for glycerol (37°C, recombinant enzyme, purification method 2)
Specific activity: 65.4-120 µmol/min/mg (dependent on purification method)
Subunits: hexamer (alpha2beta2gamma2, native PAGE and SDS-PAGE)
Molecular weight: 16000 Da (gamma-subunit, SDS-PAGE); 22000 Da (beta-subunit, SDS-PAGE); 61000 Da (alpha-subunit, SDS-PAGE); 200000 Da (native PAGE, 2 bands: 200000 Da and 220000 Da); 220000 Da (native PAGE, 2 bands: 200000 Da and 220000 Da)
Crystal structure: complexed with cyanocobalamin an propane-1,2-diol, sandwich-drop vapor diffusion method
Purification: homogeneity, recombinant enzyme, 2 different purification methods

Poppe, L.; Hull, W.E.; Nitsche, R.; Graf, T.; Stupperich, E.; Retey, J. (Hydroxyalkyl)cob(III)alamins as competitive inhibitors in coenzyme B12-dependent enzymic reactions. 1H-NMR structure analysis and kinetic studies with glycerol dehydratase and diol dehydratase (1999), Helv. Chim. Acta, 82, 1250-1265.
Organisms: Klebsiella pneumoniae
Substrates and products: glycerol -> 3-hydroxypropanal + H2O
Cofactors: coenzyme B12
Inhibitors (-): (2,3-dihydroxypropyl)cobalamin (competes with coenzyme B12); Cobeta-2,3-dihydroxypropyl-[1'-O-(4-tolyl)cobamide] (moderate inhibitor); HO-(CH2)n-cobalamin (chain lengths of n=2-5, short chains are more effective)

Tobimatsu, T.; Kajiura, H.; Yunoki, M.; Azuma, M.; Toraya, T. Identification and expression of the genes encoding a reactivating factor for adenosylcobalamin-dependent glycerol dehydratase (1999), J. Bacteriol., 181, 4110-4113.
Organisms: Klebsiella pneumoniae
Natural substrates and products: glycerol -> 3-hydroxypropanal + H2O
Activators (+): GdrA (GdrA-GdrB complex reactivates the enzyme in the presence of ATP, Mg2+ and adenosylcobalamin); GdrB (GdrA-GdrB complex reactivates the enzyme in the presence of ATP, Mg2+ and adenosylcobalamin)
Inhibitors (-): glycerol (enzyme undergoes inactivation by glycerol during catalysis)
Subunits: x * 61000 + x * 22000 + x * 16000, SDS-PAGE
Molecular weight: 16000 Da (gamma-subunit, SDS-PAGE); 22000 Da (beta-subunit, SDS-PAGE); 61000 Da (alpha-subunit, SDS-PAGE)

Kajiura, H.; Mori, K.; Tobimatsu, T.; Toraya, T. Characterization and mechanism of action of a reactivating factor for adenosylcobalamin-dependent glycerol dehydratase (2001), J. Biol. Chem., 276, 36514-36519.
Organisms: Klebsiella pneumoniae
Natural substrates and products: glycerol -> 3-hydroxypropanal + H2O
Cofactors: adenosylcobalamin (dependent)
Activators (+): GdrA protein (recombinant GdrA and GdrB proteins form a tight complex of (GdrA)2(GdrB)2, which reactivates the glycerol- or O2-inactivated enzyme as well as the as the enzyme-cyanocobalamin complex in the presence of ATP, Mg2+ and adenosylcobalamin); GdrB protein (recombinant GdrA and GdrB proteins form a tight complex of (GdrA)2(GdrB)2, which reactivates the glycerol- or O2-inactivated enzyme as well as the as the enzyme-cyanocobalamin complex in the presence of ATP, Mg2+ and adenosylcobalamin)
Inhibitors (-): glycerol

Liao, D.I.; Dotson, G.; Turner, I.Jr.; Reiss, L.; Emptage, M. Crystal structure of substrate free form of glycerol dehydratase (2003), J. Inorg. Biochem., 93, 84-91.
Organisms: Klebsiella pneumoniae
Substrates and products: glycerol -> 3-hydroxypropanal + H2O
Cofactors: coenzyme B12
Crystal structure: substrate-free form complexed with cobalamin and K+

Liao, D.I.; Reiss, L.; Turner, I.; Dotson, G. Structure of glycerol dehydratase reactivase: a new type of molecular chaperone (2003), Structure, 11, 109-119.
Organisms: Klebsiella pneumoniae
Natural substrates and products: first step in glycerol fermentation
Substrates and products: glycerol -> 3-hydroxypropanal + H2O
Cofactors: coenzyme B12 (damaged coenzyme B12 is removed by glycerol dehydratase reactivase from glycerol dehydrogenase that has suffered mechanism-based inactivation)

Lin, R.; Liu, H.; Hao, J.; Cheng, K.; Liu, D. Enhancement of 1,3-propanediol production by Klebsiella pneumoniae with fumarate addition (2005), Biotechnol. Lett., 27, 1755-1759.
Organisms: Klebsiella pneumoniae, Klebsiella pneumoniae M5a1
Protein: M5a1 [Klebsiella pneumoniae, Klebsiella pneumoniae M5a1]
Natural substrates and products: activity of glycerol dehydratase is increased by 160%, 210% and 115% when, respectively, 5, 15 and 25 mM fumarate are provided [Klebsiella pneumoniae, Klebsiella pneumoniae M5a1]

Andres, S.; Wiezer, A.; Bendfeldt, H.; Waschkowitz, T.; Toeche-Mittler, C.; Daniel, R. Insights into the genome of the enteric bacterium Escherichia blattae: Cobalamin (B12) biosynthesis, B12-dependent reactions, and inactivation of the gene region encoding B12-dependent glycerol dehydratase by a new Mu-Like prophage (2004), J. Mol. Microbiol. Biotechnol., 8, 150-168.
Organisms: Shimwellia blattae
Protein: ATCC 33429 and ATCC 33430. Insertion of a prophage into the dehydratase-encoding region of Escherichia blattae DSM 4481 results in the loss of gene function
Substrates and products: glycerol -> 3-hydroxypropanal + H2O
Cofactors: coenzyme B12

Yamada, S.; Yamada, K.; Nishikawa, N.; Hioki, R.; Nirasawa, M.; Kii, K.; Ryugo, H.; Iwama, M.; Fukuda, M. Determination of vitamin B12 using the enzyme glycerol dehydrase (2004), Scand. J. Clin. Lab. Invest., 64, 185-194.
Organisms: Klebsiella pneumoniae
Protein: ATCC 25955
Cofactors: 5'-deoxyadenosylcobalamin (required)
Inhibitors (-): vitamin B12 (inactivated in vitro by all forms of vitamin B12 stoichiometrically)
Application: analysis (determination of vitamin B12 in the range 0.057 to 1.0 pmol using glycerol dehydrase. The sensitivity and accuracy of this method are lower than those of other methods. But because the procedure for the method is simple, it can be performed in any laboratory in a short time. The method can be useful as a complement to other methods)

Wang, F.; Qu, H.; Tian, P.; Tan, T. Heterologous expression and characterization of recombinant glycerol dehydratase from Klebsiella pneumoniae in Escherichia coli (2007), Biotechnol. J., 2, 736-742.
Organisms: Klebsiella pneumoniae
Natural substrates and products: glycerol -> 3-hydroxypropanal + H2O
Substrates and products: 1,2-propanediol -> propionaldehyde + H2O
Cofactors: coenzyme B12
KM: 1.2 mM for 1,2-propanediol
Specific activity: 0.2 µmol/min/mg
Subunits: trimer (alphabetagamma, 1 * 64000Da + 1 * 22000Da + 1 * 16000Da, determined by SDS-PAGE)
pH optimum: 8.5
Temperature optimum: 37 °C
Cloning: expression in Escherichia coli
Purification: immobilized metal ion affinity chromatography
Application: synthesis (1,3-Propanediol is a valuable chemical intermediate,which is particularly suitable as a monomer for polycondensations to produce polyesters, polyethers and polyurethanes)
Names used: glycerol dehydratase

Qi, X.; Sun, L.; Luo, Z.; Wu, J.; Meng, X.; Tang, Y.; Wei, Y.; Huang, R. Rational design of glycerol dehydratase: Swapping the genes encoding the subunits of glycerol dehydratase to improve enzymatic properties (2006), Chin. Sci. Bull., 51, 2977-2985.
Organisms: Citrobacter freundii, Klebsiella pneumoniae
Protein: A8CH84 [Citrobacter freundii]; gldA (A8CIU9) [Klebsiella pneumoniae]
Substrates and products: 1,2-propandiol -> propionaldehyde + H2O [Klebsiella pneumoniae]; 1,2-propanediol -> propionaldehyde + H2O [Citrobacter freundii]; glycerol -> 3-hydroxypropionaldehyde + H2O [Citrobacter freundii, Klebsiella pneumoniae]
KM: 0.24 mM for 1,2-propanediol [Klebsiella pneumoniae]; 0.25 mM for 1,2-propanediol [Citrobacter freundii]; 0.59 mM for glycerol [Citrobacter freundii]; 0.6 mM for glycerol [Klebsiella pneumoniae]
Specific activity: 91.9 µmol/min/mg [Citrobacter freundii, Klebsiella pneumoniae]
Subunits: hexamer (heterohexamer of alpha2beta2gamma2) [Citrobacter freundii, Klebsiella pneumoniae]
pH optimum: 8.5 [Citrobacter freundii, Klebsiella pneumoniae]
Temperature optimum: 45 °C [Citrobacter freundii, Klebsiella pneumoniae]
Cloning: expression in Escherichia coli [Citrobacter freundii, Klebsiella pneumoniae]
Purification: Ni-nitrilotriacetate affinity chromatography followed by Sephacral S-300 gel filtration [Citrobacter freundii, Klebsiella pneumoniae]
Application: synthesis (synthesis of 1,3-propanediol) [Citrobacter freundii, Klebsiella pneumoniae]
Names used: glycerol dehydratase [Citrobacter freundii, Klebsiella pneumoniae]

Kajiura, H.; Mori, K.; Shibata, N.; Toraya, T. Molecular basis for specificities of reactivating factors for adenosylcobalamin-dependent diol and glycerol dehydratases (2007), FEBS J., 274, 5556-5566.
Organisms: Klebsiella oxytoca, Klebsiella pneumoniae
Natural substrates and products: glycerol -> 3-hydroxypropanal + H2O [Klebsiella pneumoniae, Klebsiella oxytoca]
Cofactors: adenosylcobalamin [Klebsiella pneumoniae, Klebsiella oxytoca]
Metals and ions: Mg2+ (essential for glycerol dehydratase-reactivating factor) [Klebsiella pneumoniae, Klebsiella oxytoca]
Activators (+): ATP [Klebsiella pneumoniae, Klebsiella oxytoca]; glycerol dehydratase-reactivating factor [Klebsiella pneumoniae, Klebsiella oxytoca]
Inhibitors (-): glycerol (suicide inactivation) [Klebsiella oxytoca, Klebsiella pneumoniae]; O2 (in absence of substrate) [Klebsiella oxytoca, Klebsiella pneumoniae]
Subunits: dimer (a large subunit (alpha) of 64000 Da and a small subunit (beta) of 14000 Da) [Klebsiella pneumoniae, Klebsiella oxytoca]
Cloning: overexpressed in Escherichia coli [Klebsiella pneumoniae, Klebsiella oxytoca]
Names used: glycerol dehdydrogenase [Klebsiella pneumoniae, Klebsiella oxytoca]; glycerol hydro-lyase [Klebsiella pneumoniae, Klebsiella oxytoca]

Lehtioe, L.; Grossmann, J.G.; Kokona, B.; Fairman, R.; Goldman, A. Crystal structure of a glycyl radical enzyme from Archaeoglobus fulgidus (2006), J. Mol. Biol., 357, 221-235.
Organisms: Clostridium butyricum
Names used: glycerol dehydratase

Sakai, T.; Yamasaki, A.; Toyofuku, S.; Nishiki, T.; Yunoki, M.; Komoto, N.; Tobimatsu, T.; Toraya, T. Construction and characterization of hybrid dehydratases between adenosylcobalamin-dependent diol and glycerol dehydratases (2007), J. Nutr. Sci. Vitaminol., 53, 102-108.
Organisms: Klebsiella pneumoniae
Substrates and products: 1,2-propanediol -> propionaldehyde + H2O; glycerol -> 3-hydroxypropionaldehyde + H2O
Cofactors: coenzyme B12
Metals and ions: K+ (bound in the inner part of the triose phosphate isomereas barrel of the alpha-subunit)
Inhibitors (-): glycerol (suicide inactivation)
KM: 0.32 mM for 1,2-propanediol; 1.1 mM for glycerol
Specific activity: 120 µmol/min/mg
Subunits: trimer ((alpha/beta/gamma)2-structure, alpha 60000-61000 Da, beta 21000-24000 Da, gamma 16000-19000 Da)
Cloning: expression in Escherichia coli
Names used: glycerol dehydratase

Wang, F.; Qu, H.; Zhang, D.; Tian, P.; Tan, T. Production of 1,3-propanediol from glycerol by recombinant E. coli using incompatible plasmids system (2007), Mol. Biotechnol., 37, 112-119.
Organisms: Escherichia coli
Natural substrates and products: glycerol -> 3-hydroxypropionaldehyde + H2O
Cofactors: coenzyme B12
Metals and ions: Mg2+ (activating)
Activators (+): ATP; glycerol dehydratase reactivating factor
Cloning: expression in Escherichia coli
Application: synthesis (synthesis of 1,3-propanediol, which is a suitable monomer for polycondensations to produce polyesters, polyethers, and polyurethanes)
Names used: glycerol dehydratase

Tang, X.; Tan, Y.; Zhu, H.; Zhao, K.; Shen, W. Microbial conversion of glycerol to 1,3-propanediol by an engineered strain of Escherichia coli (2009), Appl. Environ. Microbiol., 75, 1628-1634.
Organisms: Clostridium butyricum
Protein: dhaB1 (Q8GEZ8)
Substrates and products: glycerol -> ?
Cloning: 1,3-propanediol operon of dhaB1 (encodes the vitamin B12-independent glycerol dehydratase), dhaB2 (encodes the activating factor of DhaB1) tandemly arrayed with Escherichia coli yqhD gene (encodes 1,3-propanediol oxidoreductase) under the control of a constitutive, temperature-sensitive promoter, in the vector pBV220 for heterologous expression in Escherichia coli K-12 ER2925
Application: biotechnology (development of an economical and eco-friendly biological process for the production of 1,3-propanediol by an operon harboring the dhaB1, dhaB2, and yqhD genes, from renewable resources)
Names used: DhaB1; vitamin B12-independent glycerol dehydratase

Andreessen, B.; Lange, A.B.; Robenek, H.; Steinbuechel, A. Conversion of glycerol to poly(3-hydroxypropionate) in recombinant Escherichia coli (2010), Appl. Environ. Microbiol., 76, 622-626.
Organisms: Clostridium butyricum
Substrates and products: glycerol -> ? (samples with recombinant Escherichia coli harboring dhaB1, dhaB2, pduP, and phaC1 dehydrate glycerol to 3-hydroxypropionate)
Function: physiological function (recombinant Escherichia coli strain HMS174(DE3)/pCOLADuet-1::dhaB1B2::pduP::phaC1 can accumulate poly(3-hydroxypropionate) at up to 11.98% of the cell dry weight)
Cloning: plasmid pCOLADuet-1::dhaB1B2::pduP::phaC1 expressed in Escherichia coli HMS174(DE3) cells
Names used: DhaB1; glycerol dehydratase

Wang, X.D.; Zhang, X.E.; Guo, Y.C.; Zhang, Z.P.; Cao, Z.A.; Zhou, Y.F. Characterization of glycerol dehydratase expressed by fusing its alpha- and beta-subunits (2009), Biotechnol. Lett., 31, 711-717.
Organisms: Klebsiella pneumoniae
Substrates and products: 1,2-propanediol -> propionaldehyde + H2O; glycerol -> 3-hydroxypropanal + H2O
Metals and ions: Mg2+
Activators (+): adenosylcobalamin; ATP
Inhibitors (-): glycerol (similar to the wild-type enzyme, GDHAB/C and GDHALB/C undergo mechanism-based inactivation by glycerol during catalysis and can be reactivated by glycerol dehydratase reactivase (GDHR), adenosylcobalamin, ATP, and MgCl2)
Function: malfunction (GDH loses most of its beta-subunit after purification by either ion exchange chromatography or using a nickel chelate column)
Subunits: x * 60700 + x * 229000 + x * 161000, alphabetagamma including His6-tag, SDS-PAGE. x * 83800 + x * 17700, GDHAB/C, SDS-PAGE. x * 85100 + x * 17700, GDHALB/C, SDS-PAGE. x * 60700 + x * 40900, GDHA/CB. x * 60700 + x * 42200, GDHA/CLB, SDS-PAGE
Molecular weight: 17700 Da (x * 60700 + x * 229000 + x * 161000, alphabetagamma including His6-tag, SDS-PAGE. x * 83800 + x * 17700, GDHAB/C, SDS-PAGE. x * 85100 + x * 17700, GDHALB/C, SDS-PAGE. x * 60700 + x * 40900, GDHA/CB. x * 60700 + x * 42200, GDHA/CLB, SDS-PAGE); 40900 Da (x * 60700 + x * 229000 + x * 161000, alphabetagamma including His6-tag, SDS-PAGE. x * 83800 + x * 17700, GDHAB/C, SDS-PAGE. x * 85100 + x * 17700, GDHALB/C, SDS-PAGE. x * 60700 + x * 40900, GDHA/CB. x * 60700 + x * 42200, GDHA/CLB, SDS-PAGE); 42200 Da (x * 60700 + x * 229000 + x * 161000, alphabetagamma including His6-tag, SDS-PAGE. x * 83800 + x * 17700, GDHAB/C, SDS-PAGE. x * 85100 + x * 17700, GDHALB/C, SDS-PAGE. x * 60700 + x * 40900, GDHA/CB. x * 60700 + x * 42200, GDHA/CLB, SDS-PAGE); 60700 Da (x * 60700 + x * 229000 + x * 161000, alphabetagamma including His6-tag, SDS-PAGE. x * 83800 + x * 17700, GDHAB/C, SDS-PAGE. x * 85100 + x * 17700, GDHALB/C, SDS-PAGE. x * 60700 + x * 40900, GDHA/CB. x * 60700 + x * 42200, GDHA/CLB, SDS-PAGE); 83800 Da (x * 60700 + x * 229000 + x * 161000, alphabetagamma including His6-tag, SDS-PAGE. x * 83800 + x * 17700, GDHAB/C, SDS-PAGE. x * 85100 + x * 17700, GDHALB/C, SDS-PAGE. x * 60700 + x * 40900, GDHA/CB. x * 60700 + x * 42200, GDHA/CLB, SDS-PAGE); 85100 Da (x * 60700 + x * 229000 + x * 161000, alphabetagamma including His6-tag, SDS-PAGE. x * 83800 + x * 17700, GDHAB/C, SDS-PAGE. x * 85100 + x * 17700, GDHALB/C, SDS-PAGE. x * 60700 + x * 40900, GDHA/CB. x * 60700 + x * 42200, GDHA/CLB, SDS-PAGE); 161000 Da (x * 60700 + x * 229000 + x * 161000, alphabetagamma including His6-tag, SDS-PAGE. x * 83800 + x * 17700, GDHAB/C, SDS-PAGE. x * 85100 + x * 17700, GDHALB/C, SDS-PAGE. x * 60700 + x * 40900, GDHA/CB. x * 60700 + x * 42200, GDHA/CLB, SDS-PAGE); 229000 Da (x * 60700 + x * 229000 + x * 161000, alphabetagamma including His6-tag, SDS-PAGE. x * 83800 + x * 17700, GDHAB/C, SDS-PAGE. x * 85100 + x * 17700, GDHALB/C, SDS-PAGE. x * 60700 + x * 40900, GDHA/CB. x * 60700 + x * 42200, GDHA/CLB, SDS-PAGE)
Cloning: PCR products of gdh genes for co-expressing alpha-, beta- and gamma subunits of wild-type GDH or GDHA/CB and GDHAB/C fusion constructs inserted into pET32a vector using NdeI/HindIII sites. To minimize the effect of steric hindrance, a linker peptide inserted into the fusion partners by SacI sites, resulting two plasmids (pET32aGDHA/CLB and pET32aGDHALB/C) for expressing fusion enzyme GDHA/CLB and GDHALB/C, expressed in Escherichia coli AD494(DE3)
Purification: by either ion exchange chromatography or on nickel chelate column
Names used: B12-dependent glycerol dehydratase; GDH

Sandala, G.M.; Kovacevic, B.; Baric, D.; Smith, D.M.; Radom, L. On the reaction of glycerol dehydratase with but-3-ene-1,2-diol (2009), Chemistry, 15, 4865-4873.
Organisms: Citrobacter freundii
Substrates and products: glycerol -> 3-hydroxypropanal + H2O (reaction possesses modest H-transfer barriers of 43-57 KJ/mol. Barrier to rearrangement is 116.8 KJ/mol)
Inhibitors (-): (S)-but-3-ene-1,2-diol (irreversibly inactivates. Time-dependent inhibition of GDH to yield a complex that is spectroscopically (EPR) active. Presence of the 1,2-dihydroxybut-3-en-1-yl radical in the reaction, which has relatively high energy)
Names used: B12-dependent enzyme glycerol dehydratase; GDH; glycerol dehydratase

Qi, X.; Chen, Y.; Jiang, K.; Zuo, W.; Luo, Z.; Wei, Y.; Du, L.; Wei, H.; Huang, R.; Du, Q. Saturation-mutagenesis in two positions distant from active site of a Klebsiella pneumoniae glycerol dehydratase identifies some highly active mutants (2009), J. Biotechnol., 144, 43-50.
Organisms: Klebsiella pneumoniae, Klebsiella pneumoniae 10018
Substrates and products: 1,2-propanediol -> propionaldehyde + H2O [Klebsiella pneumoniae, Klebsiella pneumoniae 10018]; glycerol -> 3-hydroxypropanal + H2O (reaction requires two steps, is catalyzed by GDHt and 1,3-PD oxidoreductase. GDHt is the rate-limiting enzyme in this process) [Klebsiella pneumoniae, Klebsiella pneumoniae 10018]
KM: 0.09 mM for 1,2-propanediol (mutant I498N, pH 9.0, 42°C) [Klebsiella pneumoniae]; 0.12 mM for 1,2-propanediol (mutant I498M, pH 8.0, 42°C) [Klebsiella pneumoniae]; 0.14 mM for 1,2-propanediol (mutant Q42R, pH 9.5, 37°C) [Klebsiella pneumoniae]; 0.17 mM for 1,2-propanediol (mutant I498V, pH 9.0, 45°C) [Klebsiella pneumoniae]; 0.19 mM for 1,2-propanediol (mutant I498W, pH 8.0, 42°C. Mutant Q42D, pH 9.5, 42°C, mutant Q42E, pH 8.0, 42°C. Mutant Q42F, pH 9.5, 47°C. Mutant Q42N, pH 9.5, 42°C. Mutant Q42Y, pH 7.5, 42°C) [Klebsiella pneumoniae]; 0.24 mM for 1,2-propanediol (mutant I498C, pH 9.0, 40°C) [Klebsiella pneumoniae]; 0.24 mM for 1,2-propanediol (mutant Q42M, pH 7.5, 42°C) [Klebsiella pneumoniae]; 0.24 mM for 1,2-propanediol (wild-type, pH 9.0, 45°C) [Klebsiella pneumoniae]; 0.27 mM for 1,2-propanediol (mutant Q42K, pH 9.5, 42°C) [Klebsiella pneumoniae]; 0.31 mM for 1,2-propanediol (mutant Q42P, pH 9.0, 42°C) [Klebsiella pneumoniae]; 0.37 mM for 1,2-propanediol (mutant I498S, pH 7.5, 42°C) [Klebsiella pneumoniae]; 0.4 mM for glycerol (mutant Q42L, pH 7.5, 42°C) [Klebsiella pneumoniae]; 0.44 mM for glycerol (mutant Q42R, pH 9.5, 37°C) [Klebsiella pneumoniae]; 0.45 mM for 1,2-propanediol (mutant Q42S, pH 9.5, 46.7°C) [Klebsiella pneumoniae]; 0.48 mM for glycerol (mutant Q42S, pH 9.5, 46.7°C) [Klebsiella pneumoniae]; 0.5 mM for glycerol (mutant I498M, pH 8.0, 42°C) [Klebsiella pneumoniae]; 0.52 mM for glycerol (mutant I498T, pH 8.5, 45°C) [Klebsiella pneumoniae]; 0.55 mM for glycerol (mutant I498N, pH 9.0, 42°C) [Klebsiella pneumoniae]; 0.55 mM for 1,2-propanediol (mutant Q42H, pH 9.0, 47°C) [Klebsiella pneumoniae]; 0.57 mM for glycerol (mutant Q42W, pH 7.5, 42°C) [Klebsiella pneumoniae]; 0.58 mM for glycerol (mutant I498A, pH 9.0, 45°C) [Klebsiella pneumoniae]; 0.59 mM for glycerol (mutant I498V, pH 9.0, 45°C) [Klebsiella pneumoniae]; 0.6 mM for glycerol (wild-type, pH 9.0, 45°C. Mutant I498C, pH 9.0, 40°C. Mutant Q42G, pH 7.5, 42°C. Mutant Q42N, pH 9.5, 42°C) [Klebsiella pneumoniae]; 0.62 mM for glycerol (mutant I498W, pH 8.0, 42°C) [Klebsiella pneumoniae]; 0.62 mM for glycerol (mutant Q42E, pH 8.0, 42°C) [Klebsiella pneumoniae]; 0.64 mM for 1,2-propanediol (mutant Q42I, pH 8.5, 37°C) [Klebsiella pneumoniae]; 0.65 mM for 1,2-propanediol (mutant Q42G, pH 7.5, 42°C) [Klebsiella pneumoniae]; 0.66 mM for glycerol (mutant Q42H, pH 9.0, 47°C) [Klebsiella pneumoniae]; 0.67 mM for glycerol (mutant I498S, pH 7.5, 42°C) [Klebsiella pneumoniae]; 0.7 mM for glycerol (mutant Q42P, pH 9.0, 42°C) [Klebsiella pneumoniae]; 0.75 mM for 1,2-propanediol (mutant Q42A, pH 7.5, 42°C) [Klebsiella pneumoniae]; 0.77 mM for 1,2-propanediol (mutant Q42L, pH 7.5, 42°C) [Klebsiella pneumoniae]; 0.82 mM for glycerol (mutant Q42T, pH 7.5, 42°C) [Klebsiella pneumoniae]; 0.9 mM for glycerol (mutant I498P, pH 8.0, 42°C) [Klebsiella pneumoniae]; 0.95 mM for 1,2-propanediol (mutant I498A, pH 9.0, 45°C) [Klebsiella pneumoniae]; 1 mM for 1,2-propanediol (mutant I498D, pH 8.0, 45°C) [Klebsiella pneumoniae]; 1.03 mM for glycerol (mutant Q42Y, pH 7.5, 42°C) [Klebsiella pneumoniae]; 1.07 mM for glycerol (mutant Q42I, pH 8.5, 37°C) [Klebsiella pneumoniae]; 1.13 mM for 1,2-propanediol (mutant Q42C, pH 8.0, 42°C) [Klebsiella pneumoniae]; 1.18 mM for glycerol (mutant Q42M, pH 7.5, 42°C) [Klebsiella pneumoniae]; 1.22 mM for glycerol (mutant Q42C, pH 8.0, 42°C) [Klebsiella pneumoniae]; 1.3 mM for glycerol (mutant Q42V, pH 7.5, 42°C) [Klebsiella pneumoniae]; 1.38 mM for 1,2-propanediol (mutant Q42T, pH 7.5, 42°C) [Klebsiella pneumoniae]; 1.5 mM for glycerol (mutant I498D, pH 8.0, 45°C) [Klebsiella pneumoniae]; 1.54 mM for 1,2-propanediol (mutant Q42V, pH 7.5, 42°C) [Klebsiella pneumoniae]; 1.8 mM for glycerol (mutant Q42A, pH 7.5, 42°C) [Klebsiella pneumoniae]; 1.9 mM for 1,2-propanediol (mutant I498P, pH 8.0, 42°C) [Klebsiella pneumoniae]; 1.94 mM for glycerol (mutant Q42D, pH 9.5, 42°C) [Klebsiella pneumoniae]; 2.61 mM for glycerol (mutant Q42F, pH 9.5, 47°C) [Klebsiella pneumoniae]
KM: 2.8 mM for glycerol (mutant Q42K, pH 9.5, 42°C) [Klebsiella pneumoniae]; 3.3 mM for 1,2-propanediol (mutant I498T, pH 8.5, 45°C) [Klebsiella pneumoniae]
Variants: I498A (optimal pH and optimal temperature as the wild-type. KM for glycerol comparable to the wild-type) [Klebsiella pneumoniae]; I498C (active, optimal pH as the wild-type, lower optimal temperature as the wild-type. KM for glycerol comparable to the wild-type) [Klebsiella pneumoniae]; I498D (active, lower optimal pH as the wild-type, optimal temperature as the wild-type. Higher KM for glycerol as the wild-type) [Klebsiella pneumoniae]; I498M (active, lower optimal pH and lower optimal temperature as the wild-type. Lower KM for glycerol as the wild-type) [Klebsiella pneumoniae]; I498N (active, optimal pH as the wild-type, lower optimal temperature as the wild-type. Lower KM for glycerol as the wild-type) [Klebsiella pneumoniae]; I498P (active, lower optimal pH and lower optimal temperature as the wild-type. Higher KM for glycerol as the wild-type) [Klebsiella pneumoniae]; I498S (active, lower optimal pH and lower optimal temperature as the wild-type. KM for glycerol comparable to the wild-type) [Klebsiella pneumoniae]; I498T (active, lower optimal pH as the wild-type, optimal temperature as the wild-type. Lower KM for glycerol as the wild-type) [Klebsiella pneumoniae]; I498V (alpha subunit has half-life of 11 h in contrast to 1 h for the wild-type. Optimal pH and optimal temperature as the wild-type. KM for glycerol comparable to the wild-type) [Klebsiella pneumoniae]; I498V/Q42L (alpha subunit of I498V and beta subunit of Q42L have half-life of 16 h in contrast to 1 h for the wild-type) [Klebsiella pneumoniae]; I498W (active, lower optimal pH and lower optimal temperature as the wild-type. KM for glycerol comparable to the wild-type) [Klebsiella pneumoniae]; Q42A (active, lower optimal pH and lower optimal temperature as the wild-type. Higher KM for glycerol as the wild-type) [Klebsiella pneumoniae]; Q42C (active, lower optimal pH and lower optimal temperature as the wild-type. Higher KM for glycerol as the wild-type) [Klebsiella pneumoniae]; Q42D (most affected, alpha-helix around 152 positions is totally distorted. Higher optimal pH as the wild-type, lower optimal temperature as the wild-type. Higher KM for glycerol as the wild-type) [Klebsiella pneumoniae]; Q42E (active, lower optimal pH and lower optimal temperature as the wild-type. KM for glycerol comparable to the wild-type) [Klebsiella pneumoniae]; Q42F (most active one, catalytic activity in beta-subunit is 8.3fold higher than the wild-type. Higher optimal pH and higher optimal temperature as the wild-type. Higher KM for glycerol as the wild-type) [Klebsiella pneumoniae]; Q42G (active, lower optimal pH and lower optimal temperature as the wild-type. KM for glycerol comparable to the wild-type) [Klebsiella pneumoniae]; Q42H (active, optimal pH as the wild-type, higher optimal temperature as the wild-type. KM for glycerol comparable to the wild-type) [Klebsiella pneumoniae]; Q42I (active, lower optimal pH and lower optimal temperature as the wild-type. Higher KM for glycerol as the wild-type) [Klebsiella pneumoniae]; Q42K (active, higher optimal pH and lower optimal temperature as the wild-type. Higher KM for glycerol as the wild-type) [Klebsiella pneumoniae]; Q42L (lower optimal pH and lower optimal temperature as the wild-type. Enzyme efficiency in beta-subunit for substrate glycerol is 336fold higher than that for 1,2-propanediol. Mutation at position of the beta-subunit contributes to the increase of the thermostability as well as the pH stability of the enzyme. Lower KM for glycerol as the wild-type) [Klebsiella pneumoniae]; Q42M (active, lower optimal pH and lower optimal temperature as the wild-type. Higher KM for glycerol as the wild-type) [Klebsiella pneumoniae]; Q42N (most affected, alpha-helix around 152 positions is totally distorted. Higher optimal pH and lower optimal temperature as the wild-type. KM for glycerol comparable to the wild-type) [Klebsiella pneumoniae]; Q42P (active, optimal pH as the wild-type, lower optimal temperature as the wild-type. Higher KM for glycerol as the wild-type) [Klebsiella pneumoniae]
Variants: Q42R (most affected, alpha-helix around 152 positions is totally distorted. Higher optimal pH and lower optimal temperature as the wild-type. Lower KM for glycerol as the wild-type) [Klebsiella pneumoniae]; Q42S (enzyme efficiency in beta-subunit for substrate glycerol is 80fold higher than that for 1,2-propanediol. Higher optimal pH and higher optimal temperature as the wild-type. Lower KM for glycerol as the wild-type) [Klebsiella pneumoniae]; Q42T (active, lower optimal pH and lower optimal temperature as the wild-type. Higher KM for glycerol as the wild-type) [Klebsiella pneumoniae]; Q42V (active, lower optimal pH and lower optimal temperature as the wild-type. Higher KM for glycerol as the wild-type) [Klebsiella pneumoniae]; Q42W (active, lower optimal pH and lower optimal temperature as the wild-type. Lower KM for glycerol as the wild-type) [Klebsiella pneumoniae]; Q42Y (active, lower optimal pH and lower optimal temperature as the wild-type. Higher KM for glycerol as the wild-type) [Klebsiella pneumoniae]
pH optimum: 7.5 (mutant enzymes I498S, Q42A, Q42L, Q42M, Q42T, Q42V, Q42W, Q42Y and Q42G) [Klebsiella pneumoniae]; 8 (mutant enzymes I498D, I498M, I498P, I498W, Q42C and Q42E) [Klebsiella pneumoniae]; 8.5 (mutant enzymes I498T, Q42I and Q42E) [Klebsiella pneumoniae]; 9 (wild-type enzyme and mutant enzymes I498C, I498A, I498N, I498V, Q42H and Q42P) [Klebsiella pneumoniae]; 9.5 (mutant enzymes Q42N, Q42D, Q42F, Q42K, Q42R, Q42S, Q42Y and Q42G) [Klebsiella pneumoniae]
Temperature optimum: 37 °C (mutant enzymes Q42I and Q42R) [Klebsiella pneumoniae]; 40 °C (mutant enzyme I498C) [Klebsiella pneumoniae]; 42 °C (mutant enzymes I498M, I498N, I498P, I498S, I498W, Q42A, Q42C, Q42D, Q42E, Q42G, Q42K, Q42L, Q42M, Q42N, Q42P, Q42T, Q42V, Q42W and Q42Y) [Klebsiella pneumoniae]; 45 °C (wild-type enzyme and mutant enzymes I498A, I498D and I498T) [Klebsiella pneumoniae]; 46.7 °C (mutant enzyme Q42S) [Klebsiella pneumoniae]; 47 °C (mutant enzymes Q42F and Q42H) [Klebsiella pneumoniae]
pH stability: 6 (t1/2: 1 h) [Klebsiella pneumoniae]; 8 (t1/2: 1 h) [Klebsiella pneumoniae]
Thermal stability: 45 °C (t1/2: 1 h) [Klebsiella pneumoniae]
Cloning: gldABC encoding for wild-type and mutant GDHt amplified, PCR fragment digested with NcoI and HindIII, inserted into pSE380 linearized with the same enzymes and transforming the competent cells of Escherichia coli JM109 [Klebsiella pneumoniae]
Purification: by Ni-nitrilotriacetate affinity chromatography followed by gel filtration [Klebsiella pneumoniae]
Names used: GDHt [Klebsiella pneumoniae]; glycerol dehydratase [Klebsiella pneumoniae]